superpathway of indole-3-acetate conjugate biosynthesis

Organisms with evidence: Arabidopsis thaliana, Zea mays
Source: MetaCyc
The source copy stores no step order; order and directions below are inferred from shared metabolites.

Steps:
1. UDP-α-D-glucose + (indol-3-yl)acetate => 1-O-(indol-3-ylacetyl)-β-D-glucose + UDP (EC 2.4.1.121; 2.4.1.121-RXN)
   enzyme: UDP-glucose:indole-3-acetate b-D-glucosyltransferase, gene not recorded (protein IAA-glucose synthase); inhibited by 2,4-dichlorophenoxyacetate, a 1-phosphatidyl-1D-myo-inositol, trans-zeatin, N-β-D-glucosyl-(indol-3-yl)acetate, diphosphate, UDP, a 1,2-diacyl-sn-glycerol 3-phosphate, an L-1-phosphatidylethanolamine
   enzyme: indole-3-acetic acid glucosyltransferase [Arabidopsis thaliana], encoded by UGT84B1 (At2g23260)
   enzyme: UDP-glucose:indole-3-acetate b-D-glucosyltransferase [Zea mays], encoded by iaglu
2. myo-inositol + 1-O-(indol-3-ylacetyl)-β-D-glucose => 1D-1-O-(indol-3-yl)acetyl-myo-inositol + D-glucopyranose (EC 2.3.1.72; 2.3.1.72-RXN)
   enzyme: indole-3-acetyl-β-1-D-glucoside:myo-inositol indoleacetyltransferase, gene not recorded (protein IAA-myo-inositol synthase)
3. UDP-α-D-galactose + 1D-1-O-(indol-3-yl)acetyl-myo-inositol => H+ + 5-O-(indol-3-ylacetyl-myo-inositol) D-galactoside + UDP (EC 2.4.1.156; 2.4.1.156-RXN)
   enzyme: UDP-galactose:indol-3-ylacetyl-myo-inositol 5-O-D-galactosyltransferase, gene not recorded (protein indol-3-ylacetyl-myo-inositol galactoside synthase)
4. UDP-β-L-arabinopyranose + 1D-1-O-(indol-3-yl)acetyl-myo-inositol => H+ + UDP + (indol-3-yl)acetyl-myo-inositol L-arabinoside (EC 2.4.2.34; 2.4.2.34-RXN)
   no enzyme is linked to this step in the database
   follows step 2
5. (indol-3-yl)acetate + L-glutamine + ATP => H+ + (indol-3-yl)acetyl-L-glutamine + AMP + diphosphate (EC 6.3.-.-; RXN-2948)
   enzyme: indole-3-acetyl-glutamine synthetase [Arabidopsis thaliana], encoded by GH3.4 (At1g59500), GH3.17 (At1g28130), GH3.5 (At4g27260), GH3.6 (At5g54510), GH3.2
   enzyme: indole-3-acetyl-glutamine synthase, gene not recorded (protein indole-3-acetyl amido synthetase)
6. (indol-3-yl)acetate + L-leucine + ATP => H+ + (indol-3-yl)acetyl-L-leucine + diphosphate + AMP (EC 6.3.-.-; RXN-2945)
   enzyme: indole-3-acetyl-leucine synthetase [Arabidopsis thaliana], encoded by GH3.5 (At4g27260), GH3.2
   enzyme: indole-3-acetyl-leucine synthetase, gene not recorded (protein indole-3-acetyl amido synthetase)
7. (indol-3-yl)acetate + L-glutamate + ATP => H+ + (indol-3-yl)acetyl-L-glutamate + AMP + diphosphate (EC 6.3.-.-; RXN-2947)
   enzyme: indole-3-acetyl-glutamate synthetase, gene not recorded (protein indole-3-acetyl amido synthetase)
   enzyme: indole-3-acetyl-glutamate synthetase [Arabidopsis thaliana], encoded by GH3.5 (At4g27260), GH3.6 (At5g54510), GH3.17 (At1g28130), GH3.4 (At1g59500), GH3.2, GH3.3
8. (indol-3-yl)acetate + L-alanine + ATP => H+ + (indol-3-yl)acetyl-L-alanine + AMP + diphosphate (EC 6.3.-.-; RXN-2944)
   enzyme: indole-3-acetyl-alanine sythetase [Arabidopsis thaliana], encoded by GH3.6 (At5g54510)
   enzyme: indole-3-acetyl-alanine synthetase [Arabidopsis thaliana], encoded by GH3.5 (At4g27260), GH3.17 (At1g28130)
9. (indol-3-yl)acetate + L-aspartate + ATP => H+ + (indol-3-yl)acetyl-L-aspartate + AMP + diphosphate (EC 6.3.-.-; RXN-2946)
   enzyme: indole-3-acetyl-aspartate synthetase [Arabidopsis thaliana], encoded by GH3.17 (At1g28130), GH3.6 (At5g54510), GH3.5 (At4g27260)
   enzyme: indole-3-acetyl-aspatate synthetase [Arabidopsis thaliana], encoded by GH3.4 (At1g59500), GH3.2, GH3.3
   enzyme: indole-3-acetyl-asparate synthetase, gene not recorded (protein indole-3-acetyl amido synthetase)
   enzyme: indole-3-acetyl-aspartate synthetase, gene not recorded (protein indole-3-acetyl-amido synthetase)
10. (indol-3-yl)acetate + L-phenylalanine + ATP => H+ + (indol-3-yl)acetyl-L-phenylalanine + AMP + diphosphate (EC 6.3.-.-; RXN-9084)
   enzyme: indole-3-acetyl-phenylalanine synthetase [Arabidopsis thaliana], encoded by GH3.17 (At1g28130), GH3.4 (At1g59500), GH3.6 (At5g54510), GH3.5 (At4g27260), GH3.2, GH3.3
   enzyme: indole-3-acetyl-phenylalanine synthetase, gene not recorded (protein indole-3-acetyl-amido synthetase)
11. (indol-3-yl)acetate + L-valine + ATP => H+ + (indol-3-yl)acetyl-L-valine + AMP + diphosphate (EC 6.3.-.-; RXN-9083)
   enzyme: indole-3-acetyl-valine synthetase, gene not recorded (protein indole-3-acetyl-amido synthetase)
   enzyme: indole-3-acetyl-valine synthetase [Arabidopsis thaliana], encoded by GH3.6 (At5g54510), GH3.5 (At4g27260), GH3.3

Genes (8): UGT84B1, iaglu, GH3.4, GH3.17, GH3.5, GH3.6, GH3.2, GH3.3

Identifier: PWY-1782
Synonyms: superpathway of IAA conjugation; superpathway of indole-3-acetic acid conjugate biosynthesis; superpathway of IAA conjugate biosynthesis
Pathway class: Indole-3-acetate Inactivation
Sub-pathways: indole-3-acetate inactivation VIII
Linked pathways: (indol-3-yl)acetate -> indole-3-acetate biosynthesis II
Expected taxonomic range: Embryophyta
